Regulated operon: mtnKA
Species: Bacillus subtilis 168
Database: DBTBS 4.1

Genes
Genes Synonyms Direction Genome position Function COG ID
ykrT mtnK - 1423241..1424440 COG4857R
ykrS mtnS, mtnA - 1422172..1423233 COG0182J

Operon evidence: lacZ assay; RT-PCR; downstream genes are on the opposite strand
Reference: Sekowska A, et al. (2001)

Promoters

Binding factor Regulation Location Absolute position Binding seq.(cis-element) Experimental evidence
SigA Promoter -49:+20 1424702..1424770 TTAAAAAATATATTGACAACTAACTAAATTACCTGTTACCATGTTCATCAACTGATAAATTAGAATTGT Sekowska A & Danchin A (2002): PE

Terminator

Terminator sequence Absolute position Position from stop codon Free energy [kcal/mol] Downstream of
TGCATTAAAAAACCGCTGGACTTTGCTCATTTGGAGCCGAGTCAGCGGTTTTTTTGTTTCTTT
            >>>>>>>>>>>>>>>>     <<<<<<<<<<<<<<<
1422132..1422167
5..40
-24.4
ykrS
